Organism: Homo sapiens
Source: kinase.com, subfamily

Members (7):
- ACVR1, ACVR1B, ACVR1C, ACVRL1, BMPR1A, BMPR1B, TGFBR1

Category: Type1